15-deoxyoxalicine B biosynthetic gene cluster (FunBGCs FBGC00286)

Organism: Penicillium canescens ATCC 10419
Core enzymes: HR-PKS, TC (Pyr4), PT (UbiA), PPPS

Genes, in cluster order
- olcB: cytochrome P450 monooxygenase OlcB
- olcC: geranylgeranyl pyrophosphate synthase OlcC
- olcD: terpene cyclase OlcD
- olcE: FAD-dependent monooxygenase OlcE
- olcF: short-chain dehydrogenase/reductase OlcF
- olcG: cytochrome P450 monooxygenase OlcG
- olcH: UbiA-like prenyltransferase OlcH
- olcA: polyketide synthase OlcA
- olcI: CoA ligase OlcI
- olcJ: cytochrome P450 monooxygenase OlcJ
- olcK: 2OG-Fe(II)-dependent dioxygenase OlcK
- olcL: major facilitator superfamily transporter OlcL

References: PMID 30090271, doi:10.1039/c5sc01965f